A KEGG ortholog group

## Functional classification
KEGG Orthology (KO) > Not Included in Pathway or Brite > Unclassified: metabolism > Enzymes with EC numbers
Enzymes > 2. Transferases > 2.1  Transferring one-carbon groups > 2.1.1  Methyltransferases > 2.1.1.302  this ortholog

The ortholog described above: 3-hydroxy-5-methyl-1-naphthoate 3-O-methyltransferase
KEGG ortholog K21377
Symbol: aziB2
EC: 2.1.1.302

## Cross-references
COG: COG0500

## References
Ding W et al. Biosynthesis of 3-methoxy-5-methyl naphthoic acid and its incorporation into the antitumor antibiotic azinomycin B. Mol Biosyst 6:1071-81 (2010) PMID:20485749
